Pathway figure: Posttranscriptional regulation of lipid metabolism by non-coding RNAs and RNA binding proteins
Paper: Posttranscriptional regulation of lipid metabolism by non-coding RNAs and RNA binding proteins. Abhishek K. Singh, et al. Semin Cell Dev Biol. 2018 Sep;81:129-140. PMC5975105, F1
Candidate Homo sapiens genes, from OCR of the figure and alias matching: APOA1, ABCA1, ABCG1, LDLR, NPC1, NPC2, SCAP, HMGCR, OSBPL6, OSBPL9

Caption: Schematic overview of miRNAs associated with the regulation of cellular cholesterol homeostasis. Intracellular cholesterol metabolism can be regulated through 3 different ways including cholesterol de novo synthesis, cholesterol transport and esterification. miRNAs repress the cholesterol biosynthesis by directly targeting the rate-limiting enzyme, 3-hydroxy-3-methylglutaryl coenzyme A reductase (HMGCR), or indirectly targeting the important regulators in biosynthesis pathway including sterol regulatory element-binding protein-2 (SREBP-2) and insulin induced gene (INSIG). Intracellular cholesterol transport is hampered by miRNAs targeting cholesterol transporters Neimann–Pick C1 (NPC1) and oxysterol-binding protein-like 6/9 (OSBPL6/9). miR-9 controls cholesterol esterification and lipid droplet formation by directly targeting acylcoenzyme A-cholesterol acyltransferase (ACAT). The indicated miRNAs also regulate the expression of mRNAs associated with cholesterol uptake and export including the low-density lipoprotein receptor (LDLR) and ATP-binding cassette A1 (ABCA1) and G1 (ABCG1) respectively.
